Relations of Homo sapiens ACOT7 in Comparative Toxicogenomics Database, through Pathway Commons
This database curates links between chemicals and genes. Its gene-to-gene pairs are inferred by rule, often only because both genes are linked to the same chemical, so the cited papers may not show a direct effect.

ACOT7 has its expression controlled by INS [PMID 28628672]; PPARA [PMID 19710929].
ACOT7 has its state changed by AQP7 [PMID 11972053, 32406909]; AQP9 [PMID 11972053, 19341753, 32406909]; AS3MT [PMID 28537708, 32406909]; CTSL [PMID 23968587, 32406909]; GSTO1 [PMID 16930657, 32406909]; OGA; PNP [PMID 12928150, 19248796, 32406909]; SLCO1B1 [PMID 16479312, 32406909].
ACOT7 is affected by 17beta-estradiol [PMID 19167446]; 2,3,7,8-tetrachlorodibenzodioxine [PMID 15328365, 16960034, 19684285, 21215274, 23994337, 33387578 and 1 more]; 3-isobutyl-1-methyl-7H-xanthine [PMID 28628672]; 4,4'-sulfonyldiphenol [PMID 31601247]; Arsenic [PMID 25304211]; CGP 52608 [PMID 28238834]; Enterolactone [PMID 19167446]; GW 4064 [PMID 30611723]; Resveratrol [PMID 19167446]; acrylamide [PMID 32763439]; aflatoxin B1 [PMID 22100608, 27153756]; all-trans-retinoic acid [PMID 33167477]; arsenite(3-) [PMID 32406909]; atrazine [PMID 22378314]; benzo[a]pyrene [PMID 27901495]; bisphenol A [PMID 28628672, 31601247, 37567409]; bisphenol F [PMID 28628672]; bortezomib [PMID 20977926]; clozapine [PMID 34122009]; cobalt dichloride [PMID 19320972]; coumestrol [PMID 19167446]; crocidolite asbestos [PMID 29523930]; cyclosporin A [PMID 27989131]; dexamethasone [PMID 28628672]; diethylstilbestrol [PMID 36621641].
ACOT7 is affected by enzyme inhibitor [PMID 23301498]; ethanol [PMID 23378141]; fulvestrant [PMID 31601247]; hydrogen peroxide [PMID 18951874]; indometacin [PMID 28628672]; ivermectin [PMID 32959892]; nickel atom [PMID 25583101]; oleic acid [PMID 30611723]; paracetamol [PMID 25704631, 29067470, 33387578]; perfluorooctane-1-sulfonic acid [PMID 27153767]; pirinixic acid [PMID 19710929]; quinoline [PMID 18645022]; sodium arsenite [PMID 28595984, 29361514, 34032870]; sunitinib [PMID 31533062]; thapsigargin [PMID 22378314]; theophylline [PMID 18951874]; tunicamycin [PMID 22378314]; valproic acid [PMID 23179753, 25979313].
ACOT7 is in a complex with G3BP1; RORA.